ursodeoxycholate biosynthesis (bacteria)

2 reactions in ModelSEED biochemistry, ordered through shared intermediates.

1. chenodeoxycholate dehydrogenase (rxn42818): NAD + Chenodiol <=> NADH + H+ + 3alpha-hydroxy-7-oxo-5beta-cholan-24-oate. dG'0 2.2 +/- 0.4 kcal/mol (eQuilibrator)
2. unnamed reaction (rxn45750): NADP + Ursodiol <=> NADPH + H+ + 3alpha-hydroxy-7-oxo-5beta-cholan-24-oate. dG'0 2.2 +/- 0.4 kcal/mol (eQuilibrator)

Classes: Sterol Biosynthesis; Fatty Acid and Lipid Biosynthesis